CEBPZ (CCAAT enhancer binding protein zeta)
Homo sapiens, HTRIdb

Content: experimentally verified transcription factor binding to human genes, grouped by technique and paper

Electrophoretic Mobility Shift Assay, PMID 11704838 (1):
- MLH1 (mutL homolog 1)

Electrophoretic Mobility Shift Assay, PMID 12805369 (1):
- COL11A1 (collagen type XI alpha 1 chain)

Electrophoretic Mobility Shift Assay, PMID 15908194 (1):
SOX9

Electrophoretic Mobility Shift Assay, PMID 18275041 (1):
- THBS1 (thrombospondin 1)
